U-68204 biosynthetic gene cluster from Streptomyces thiolactonus (MIBiG BGC0001354)

Organism: Streptomyces thiolactonus (NCBI taxon 1718436)
Biosynthetic class: NRPS, Type I; PKS
Locus: LN879418.1
Annotation: completeness unknown, quality questionable, entry retired (Entry is spread over multiple contigs).

Compounds
- U-68204: C13H17NO3S, 267.0929 Da; SMILES CC[C@@]1(SC(=O)C(CC(N)=O)=C1O)\C=C(/C)C=C

Sulfur insertion is performed by stuJ/K/S genes located on LN879419.1

References: doi:10.1039/C5SC03059e